Caption: The proposed SL biosynthetic pathway. SLs are derived from the carotenoid pathway, branching out from 9-cis-β-10 carotene by the action of iron-binding carotenoid isomerase DWARF27 (D27) in rice or AtD27 to generate 9-cis-β-10 carotene. The carotenoid cleavage dioxygenase 7 (CCD7), which is encoded by Arabidopsis More Axillary Growth3 (AtMAX3), rice D17/HTD1 or pea Ramosus (RMS)5, and petunia Decreased Apical Dominance (DAD)3, catalyzes 9-cis-β-10 carotene into 9-cis-β-10 carotenal. CCD8, encoded by AtMAX4/D10/RMS1/DAD1, then converts 9-cis-β-10 carotenal into carlactone. In Arabidopsis, MAX1 converts carlactone into MeCLA and lateral branching oxidoreductase (LBO) converts the MAX1-derived MeCLA (methyl carlactonoate) carlactonoic acid (CLA) that is subsequently converted to methyl carlactonoate (MeCLA) by the unidentified methyl transferase, and finally lateral branching oxidoreductase (LBO) converts the MAX1-derived MeCLA into hydroxy methyl carlactonoate (OH-MeCLA), whereas in rice, MAX1/CYP711A2 converts CLA that is then converted to 4-deoxystrigol (4-DO) by CYP711A2 (Os900), and finally CYP711A3 (Os1400) further catalyzes 4-DO to yield orobanchol. Bioactive SLs are perceived by the α/β-fold protein D14 acting as an SL receptor. D14 interacts with D3/AtMAX2 to form the D14-SCFD3/AtMAX2 ubiquitination complex, through which the SL signaling repressor D53/SMXL6,7,8 was degraded by a 26S proteosome pathway.
Paper: Harmony but Not Uniformity: Role of Strigolactone in Plants. Naveed Ur Rehman, et al. Biomolecules. 2021 Nov;11(11):1616. PMC8615677, F1
Pathway figure: Harmony but Not Uniformity: Role of Strigolactone in Plants
